Reactions and enzymes of one metabolic pathway
1. (R)-2-Methylmalate = 2-methylmaleate + H2O
   enzyme: maleate hydratase (EC 4.2.1.31); (R)-2-methylmalate dehydratase (EC 4.2.1.35)
   note: natural substrates
   ids: KEGG R03896; MetaCyc R-2-METHYLMALATE-DEHYDRATASE-RXN; SABIO-RK 3641; BRENDA BR415
2. 3-hydroxy-5-methylbenzoate + NADH + O2 = 2,5-dihydroxy-3-methylbenzoate + NAD+ + H2O
   enzyme: 3-hydroxybenzoate 6-monooxygenase (EC 1.14.13.24)
   note: natural substrates
   ids: MetaCyc RXN-16950; BRENDA BS288469
3. 3-hydroxy-4-methylbenzoate + NADH + O2 = 2,5-dihydroxy-4-methylbenzoate + NAD+ + H2O
   enzyme: 3-hydroxybenzoate 6-monooxygenase (EC 1.14.13.24)
   note: natural substrates
   ids: MetaCyc RXN-16949; SABIO-RK 12823; BRENDA BS387364_WOP
4. 3-methylgentisate + dioxygen = (2E)-2-methyl-4,6-dioxohept-2-enedioate + H+
   enzyme: gentisate 1,2-dioxygenase (EC 1.13.11.4)
   note: natural substrates
   ids: MetaCyc RXN-16945
5. 4-methylgentisate + dioxygen = (2E)-3-methyl-4,6-dioxohept-2-enedioate + H+
   enzyme: gentisate 1,2-dioxygenase (EC 1.13.11.4)
   note: natural substrates
   ids: MetaCyc RXN-16947
6. 2,5-xylenol + dioxygen + NADH + H+ = 5-(hydroxymethyl)-2-methylphenol + NAD+ + H2O
   enzyme:  (EC 1.14.13.M67)
   note: natural substrates
   ids: MetaCyc RXN-16951
7. 3,5-xylenol + dioxygen + NADH + H+ = 3-(hydroxymethyl)-5-methylphenol + NAD+ + H2O
   enzyme:  (EC 1.14.13.M67)
   note: natural substrates
   ids: MetaCyc RXN-16952
8. (2E)-2-methyl-4,6-dioxohept-2-enedioate + H2O = citraconate + pyruvate + H+
   enzyme: maleylpyruvate hydrolase (EC 3.7.1.23)
   note: natural substrates
   ids: MetaCyc RXN-16946
9. (2E)-3-methyl-4,6-dioxohept-2-enedioate + H2O = citraconate + pyruvate + H+
   enzyme: maleylpyruvate hydrolase (EC 3.7.1.23)
   note: natural substrates
   ids: MetaCyc RXN-16948
10. 5-(hydroxymethyl)-2-methylphenol + NAD+ = 3-hydroxy-4-methylbenzaldehyde + H+ + NADH
   enzyme: aryl-alcohol dehydrogenase (EC 1.1.1.90) [Homo sapiens ADH1B, ADH1C]
   note: This is a specific instance of the generic reaction with EC 1.1.1.90 .  Note that there is a closely related reaction, EC 1.1.1.97 , which however uses NADP. In Pseudomonas alcaligenesNCIB 9867 at least, it appears that there is high specificity for NAD |CITS: [743216]|.; natural substrates
   ids: MetaCyc RXN-16953
11. 3-(hydroxymethyl)-5-methylphenol + NAD+ = 3-hydroxy-5-methylbenzaldehyde + H+ + NADH
   enzyme: aryl-alcohol dehydrogenase (EC 1.1.1.90) [Homo sapiens ADH1B, ADH1C]
   note: This is a specific instance of the generic reaction with EC 1.1.1.90 .  Note that there is a closely related reaction, EC 1.1.1.97 , which however uses NADP. In Pseudomonas alcaligenesNCIB 9867 at least, it appears that there is high specificity for NAD |CITS: [743216]|.; natural substrates
   ids: MetaCyc RXN-16954
12. 3-hydroxy-4-methylbenzaldehyde + NADP+ + H2O = 3-hydroxy-4-methyl-benzoate + NADPH + H+
   enzyme: benzaldehyde dehydrogenase (NADP+) (EC 1.2.1.7) [Homo sapiens ALDH3A1, ALDH3B1; Mus musculus Aldh3a1, Aldh3b1]
   note: natural substrates
   ids: MetaCyc RXN-16955
13. 3-hydroxy-5-methylbenzaldehyde + NADP+ + H2O = 3-hydroxy-5-methyl-benzoate + NADPH + H+
   enzyme: benzaldehyde dehydrogenase (NADP+) (EC 1.2.1.7) [Homo sapiens ALDH3A1, ALDH3B1; Mus musculus Aldh3a1, Aldh3b1]
   note: natural substrates
   ids: MetaCyc RXN-16956
Gene names in square brackets are Swiss-Prot proteins with that EC number.

Pathway: 2,5-xylenol and 3,5-xylenol degradation (MetaCyc pathway; reactions matched in BKMS-react)